MNXR185353: reaction in the MetaNetX namespace

Reaction: diphosphate (MNXM11) + AMP (MNXM728294) + Marinoloyl-Coa (MNXM744190) = ATP (MNXM3) + CoA (MNXM727276) + Marinolic-Acids (MNXM744381)
Not balanced or not checked.
EC numbers: 6.2.1.w

The same reaction in each source database:
- ModelSEED rxn43755: ATP + CoA + Marinolic-Acids = PPi + AMP + H+ + Marinoloyl-Coa
